A biochemical reaction

## Equation
CTP + H2O <=> UTP + Ammonia

## Substrate-product pairs
CTP / UTP (RC00074)

## Pathways
Pyrimidine metabolism (map00240)

The reaction described above: CTP aminohydrolase
KEGG reaction R00568

## Orthologs
dCTP deaminase (dcd, K01494): E. coli dcd

## Cross-references
RHEA: 30338
